Glycan: NORint
KEGG glycan G13080
Also called: (Gal)3 (GalNAc)2 (Glc)1 (Cer)1

[Properties]
  Mass: 1055 (Cer)
  Composition: (Gal)3 (GalNAc)2 (Glc)1 (Cer)1

[Pathways]
  Glycosphingolipid biosynthesis - globo and isoglobo series (map00603)
  Metabolic pathways (map01100)

[Classification]
  Lipids > SP  Sphingolipids > SP05 Neutral glycosphingolipids > SP0502 Galalpha1-4Galbeta1-4Glc- (Globo series)

[References]
  Suchanowska A et al. A single point mutation in the gene encoding Gb3/CD77 synthase causes a rare inherited polyagglutination syndrome. J Biol Chem 287:38220-30 (2012) PMID:22965229
